# teichuronic acid exporter
KEGG ortholog K16694
Symbol: tuaB

## Genes in model organisms
  Bacillus subtilis subsp. subtilis 168: tuaB
